# NDP-1-epi-valienol
KEGG compound C21210

[Properties]
Formula: C12H21O14P2R

[Reactions]
1-epi-Valienol 1-phosphate + Nucleoside triphosphate <=> NDP-1-epi-valienol + Diphosphate (R11237, EC 2.7.7.91)
Validamine 7-phosphate + NDP-1-epi-valienol <=> Validoxylamine A 7'-phosphate + NDP (R11239, EC 2.5.1.135)
NDP-1-epi-valienol + 2-Amino-1,5-anhydro-2-deoxyglucitol <=> Salbostatin 6'-phosphate + NDP (R11250, EC 2.5.1.135)

[Pathways]
Acarbose and validamycin biosynthesis (map00525)
Biosynthesis of secondary metabolites (map01110)

[Cross-references]
PubChem: 315431325
